# The Na+K+-ATPase Beta-Subunit Interacting NKAIN (NKAIN) Family (TC 8.A.118)

Transporter Classification Database family. Class 8: Accessory Factors Involved in Transport; subclass 8.A: Auxiliary transport proteins.

Gorokhova et al. 2007 characterized a family consisting of four mammalian proteins (NKAIN1, 2, 3 and 4) and a single Drosophila ortholog dNKAIN with two well conserved N-terminal TMSs. NKAIN family members are neuronally expressed in multiple regions of the mouse brain, although their expression is not ubiquitous. Mouse NKAIN1 interacts with the beta1 subunit of the Na,K-ATPase, whereas the Drosophila ortholog dNKAIN interacts with Nrv2.2, a Drosophila homolog of the Na,K-ATPase beta subunits. NKAIN1 can form a complex with another beta subunit-binding protein, MONaKA, when binding to the beta1 subunit of the Na,K-ATPase. A complex between mammalian NKAIN1 and MONaKA may be required for NKAIN function. This hypothesis is supported by the fact that dNKAIN, but not NKAIN1, induces voltage-independent amiloride-insensitive Na+-specific conductance that can be blocked by lanthanum. Drosophila mutants with decreased dNKAIN expression exhibit temperature-sensitive paralysis, a phenotype also caused by mutations in the Na,K-ATPase α-subunit and several ion channels. The neuronal expression of NKAIN proteins, their membrane localization and the temperature-sensitive paralysis of NKAIN Drosophila mutants strongly suggest that this protein family may be critical for neuronal function (Gorokhova et al. 2007).